IACI
KEGG compound C11600
Also called: N-(Hydrocinchonidin-8'-yl)-4-azido-2-hydroxybenzamide

[Properties]
Formula: C26H27IN6O3
Exact mass: 596.1191
Mol weight: 598.4354

[Cross-references]
PubChem: 13765
ChEBI: 5846
NIKKAJI: J2.775.239J
